Protein: RUVBL1 (RuvB like AAA ATPase 1)
Organism: Homo sapiens
Source: PhosphoSitePlus regulatory sites
Protein type: EC 3.6.4.12; Helicase; Motility/polarity/chemotaxis
UniProt: Q9Y265

Modified sites with a known effect (4):
- K7 methylation: _MKIEEVkSTTKTQR | function: protein stabilization; ubiquitination | process: cell motility, induced | note: promotes CRC malignancy and metastasis; GART methylation inhibits low level ubiquitylation of K7 RUVBL1 | PMID 37439412
- R205 dimethylation: GAVKRQGrCDTYATE | domain TIP49 | process: DNA repair, induced | PMID 28238654
- K225 sumoylation: EEYVPLPkGDVHKKK | domain TIP49 | function: intracellular localization | process: cell growth, induced; transcription, induced | PMID 18087039
- T239 phosphorylation: KEIIQDVtLHDLDVA | domain TIP49 | process: cell cycle regulation | PMID 26201077
